Ethanol (part 4 of 12)
Rattus norvegicus, Comparative Toxicogenomics Database, MeSH D000431

- salvianolic acid B inhibits the reaction [Ethanol results in increased activity of GPT protein] (PMID 27989594)
- salvianolic acid B inhibits the reaction [Ethanol results in increased expression of GPT protein] (PMID 24769256)
- Scopoletin inhibits the reaction [Ethanol results in increased activity of GPT protein] (PMID 26115886)
- Silymarin inhibits the reaction [Ethanol results in increased activity of GPT protein] (PMID 26115886)
- Silymarin inhibits the reaction [Ethanol results in increased expression of GPT protein] (PMID 34346143)
- STIM1 protein affects the reaction [Ethanol results in increased activity of GPT protein] (PMID 29704510)
- thymoquinone inhibits the reaction [Ethanol results in increased activity of GPT protein] (PMID 29085585)
- carvacrol inhibits the reaction [Ethanol results in decreased expression of GPX1 protein] (PMID 37499997)
- [Fish Oils co-treated with Ethanol] results in increased expression of GPX2 mRNA (PMID 17347304)
- [Fish Oils co-treated with Ethanol] results in increased expression of GRB14 mRNA (PMID 17347304)
- [Fluoxetine affects the susceptibility to Ethanol] which affects the expression of GRIA2 mRNA (PMID 31339221)
- N-methyl-N-(6-methoxy-1-phenyl-1,2,3,4-tetrahydronaphthalen-2-ylmethyl)aminomethylcarboxylic acid inhibits the reaction [Ethanol results in decreased expression of GRIA2 mRNA] (PMID 20655511)
- [Fluoxetine affects the susceptibility to Ethanol] which affects the expression of GRIA4 mRNA (PMID 31339221)
- N-methyl-N-(6-methoxy-1-phenyl-1,2,3,4-tetrahydronaphthalen-2-ylmethyl)aminomethylcarboxylic acid inhibits the reaction [Ethanol results in increased expression of GRID1 mRNA] (PMID 20655511)
- N-methyl-N-(6-methoxy-1-phenyl-1,2,3,4-tetrahydronaphthalen-2-ylmethyl)aminomethylcarboxylic acid inhibits the reaction [Ethanol results in decreased expression of GRID2 mRNA] (PMID 20655511)
- N-methyl-N-(6-methoxy-1-phenyl-1,2,3,4-tetrahydronaphthalen-2-ylmethyl)aminomethylcarboxylic acid inhibits the reaction [Ethanol results in decreased expression of GRIK1 mRNA] (PMID 20655511)
- N-methyl-N-(6-methoxy-1-phenyl-1,2,3,4-tetrahydronaphthalen-2-ylmethyl)aminomethylcarboxylic acid inhibits the reaction [Ethanol results in decreased expression of GRIN2B mRNA] (PMID 20655511)
- N-methyl-N-(6-methoxy-1-phenyl-1,2,3,4-tetrahydronaphthalen-2-ylmethyl)aminomethylcarboxylic acid inhibits the reaction [Ethanol results in decreased expression of GRIN2D mRNA] (PMID 20655511)
- N-methyl-N-(6-methoxy-1-phenyl-1,2,3,4-tetrahydronaphthalen-2-ylmethyl)aminomethylcarboxylic acid inhibits the reaction [Ethanol results in increased expression of GRIPAP1 mRNA] (PMID 20655511)
- [Fluoxetine affects the susceptibility to Ethanol] which affects the expression of GRM3 mRNA (PMID 31339221)
- N-methyl-N-(6-methoxy-1-phenyl-1,2,3,4-tetrahydronaphthalen-2-ylmethyl)aminomethylcarboxylic acid inhibits the reaction [Ethanol results in decreased expression of GRM3 mRNA] (PMID 20655511)
- N-methyl-N-(6-methoxy-1-phenyl-1,2,3,4-tetrahydronaphthalen-2-ylmethyl)aminomethylcarboxylic acid inhibits the reaction [Ethanol results in increased expression of GRM5 mRNA] (PMID 20655511)
- N-methyl-N-(6-methoxy-1-phenyl-1,2,3,4-tetrahydronaphthalen-2-ylmethyl)aminomethylcarboxylic acid inhibits the reaction [Ethanol results in decreased expression of GRM6 mRNA] (PMID 20655511)
- [Ethanol results in decreased susceptibility to INS1 protein] which results in increased activity of GSK3B protein (PMID 12700235)
- Ethanol results in increased activity of and results in decreased phosphorylation of GSK3B protein (PMID 12700235)
- diallyl disulfide inhibits the reaction [Ethanol results in decreased activity of GSR protein] (PMID 24972622)
- dioscin inhibits the reaction [Ethanol results in decreased expression of GSR protein] (PMID 24146112)
- epigallocatechin gallate inhibits the reaction [Ethanol results in decreased activity of GSR protein] (PMID 20020850)
- [Ethanol co-treated with Aflatoxin B1] results in decreased expression of GSR protein (PMID 32894639)
- Ethanol results in decreased expression of and results in decreased activity of GSR protein (PMID 25111957)
- myricetin inhibits the reaction [Ethanol results in decreased activity of GSR protein] (PMID 35156864)
- [Niacinamide co-treated with Resveratrol] inhibits the reaction [[Ethanol co-treated with Aflatoxin B1] results in decreased expression of GSR protein] (PMID 32894639)
- Oleanolic Acid inhibits the reaction [Ethanol results in decreased expression of and results in decreased activity of GSR protein] (PMID 25111957)
- p-coumaric acid inhibits the reaction [Ethanol results in decreased activity of GSR protein] (PMID 32151596)
- perillyl alcohol inhibits the reaction [Ethanol results in decreased activity of GSR protein] (PMID 20923693)
- Plant Extracts inhibits the reaction [Ethanol results in decreased expression of GSR protein] (PMID 24296114)
- Resveratrol inhibits the reaction [[Ethanol co-treated with Aflatoxin B1] results in decreased expression of GSR protein] (PMID 32894639)
- Ethanol results in increased expression of and results in increased acetylation of and results in decreased activity of GSTA3 protein (PMID 15922138)
- [Ethanol co-treated with Aflatoxin B1] results in increased expression of GSTP1 protein (PMID 32894639)
- [Niacinamide co-treated with Resveratrol] inhibits the reaction [[Ethanol co-treated with Aflatoxin B1] results in increased expression of GSTP1 protein] (PMID 32894639)
- Resveratrol inhibits the reaction [[Ethanol co-treated with Aflatoxin B1] results in increased expression of GSTP1 protein] (PMID 32894639)
- [Fish Oils co-treated with Ethanol] results in increased expression of GTSE1 mRNA (PMID 17347304)
- [Fish Oils co-treated with Ethanol] results in increased expression of GUCY2G mRNA (PMID 17347304)
- [Ethanol co-treated with Corticosterone] results in increased expression of H2AX protein (PMID 38259729)
- perillyl alcohol inhibits the reaction [Ethanol results in decreased activity of H6PD protein] (PMID 20923693)
- [Fish Oils co-treated with Ethanol] results in increased expression of HAL mRNA (PMID 17347304)
- Ethanol promotes the reaction [HDAC3 protein binds to HDAC4 protein binds to HDAC5 protein binds to HDAC7 protein] (PMID 23544086)
- Ethanol promotes the reaction [PPARG protein binds to HDAC3 protein binds to SUV39H1 protein] (PMID 37024064)
- ursodoxicoltaurine inhibits the reaction [Ethanol promotes the reaction [HDAC3 protein binds to HDAC4 protein binds to HDAC5 protein binds to HDAC7 protein]] (PMID 23544086)
- ursodoxicoltaurine inhibits the reaction [Ethanol results in increased expression of HDAC4 protein] (PMID 23544086)
- ursodoxicoltaurine inhibits the reaction [Ethanol results in increased expression of HDAC5 protein] (PMID 23544086)
- ursodoxicoltaurine inhibits the reaction [Ethanol results in increased expression of HDAC7 protein] (PMID 23544086)
- [Ethanol co-treated with Dietary Fats co-treated with Acetylcysteine] results in increased expression of HHIP mRNA (PMID 21051528)
- [Aflatoxin B1 co-treated with Ethanol] results in increased expression of HIF1A protein (PMID 35608386)
- Sildenafil Citrate inhibits the reaction [[Aflatoxin B1 co-treated with Ethanol] results in increased expression of HIF1A protein] (PMID 35608386)
- Tadalafil inhibits the reaction [[Aflatoxin B1 co-treated with Ethanol] results in increased expression of HIF1A protein] (PMID 35608386)
- Ethanol promotes the reaction [Mirtazapine results in increased expression of HMGB1 protein] (PMID 35066094)
- HMGB1 protein affects the reaction [Ethanol promotes the reaction [Mirtazapine results in decreased expression of LAMP1 protein]] (PMID 35066094)
- HMGB1 protein affects the reaction [Ethanol promotes the reaction [Mirtazapine results in decreased phosphorylation of MTOR protein]] (PMID 35066094)
- HMGB1 protein affects the reaction [Ethanol promotes the reaction [Mirtazapine results in increased expression of NPPB mRNA]] (PMID 35066094)
- HMGB1 protein affects the reaction [Ethanol promotes the reaction [Mirtazapine results in increased expression of PIK3C3 protein]] (PMID 35066094)
- HMGB1 protein affects the reaction [Ethanol promotes the reaction [Mirtazapine results in increased expression of SQSTM1 protein]] (PMID 35066094)
- HMGB1 protein affects the reaction [Ethanol promotes the reaction [Mirtazapine results in increased expression of TGFB1 mRNA]] (PMID 35066094)
- N-(oxo-5,6-dihydrophenanthridin-2-yl)-N,N-dimethylacetamide hydrochloride inhibits the reaction [Ethanol results in increased expression of HMGB1 protein] (PMID 29339456)
- olaparib inhibits the reaction [Ethanol results in increased expression of HMGB1 protein] (PMID 29339456)
- zingerone inhibits the reaction [Ethanol results in increased activity of HMGCR protein] (PMID 28442378)
- [Fish Oils co-treated with Ethanol] results in increased expression of HMGCS1 mRNA (PMID 17347304)
- Arbutin inhibits the reaction [Ethanol results in decreased expression of HMOX1 mRNA] (PMID 34346143)
- Curcumin inhibits the reaction [Ethanol results in decreased activity of HMOX1 protein] (PMID 20080166)
- [Dietary Fats co-treated with Ethanol] results in decreased expression of HMOX1 mRNA (PMID 30372842)
- Ethanol inhibits the reaction [[[Oxygen deficiency co-treated with Blood Glucose deficiency] co-treated with [Oxygen co-treated with Blood Glucose]] results in increased expression of HMOX1 mRNA] (PMID 26747958)
- Ethanol inhibits the reaction [[[Oxygen deficiency co-treated with Blood Glucose deficiency] co-treated with [Oxygen co-treated with Blood Glucose]] results in increased expression of HMOX1 protein] (PMID 26747958)
- HMOX1 protein affects the reaction [Quercetin results in decreased susceptibility to Ethanol] (PMID 22056766)
- Melatonin inhibits the reaction [[Dietary Fats co-treated with Ethanol] results in decreased expression of HMOX1 mRNA] (PMID 30372842)
- Melatonin inhibits the reaction [Ethanol results in decreased expression of HMOX1 mRNA] (PMID 30372842)
- Oleanolic Acid inhibits the reaction [Ethanol results in decreased expression of HMOX1 protein] (PMID 25111957)
- [[[[Oxygen deficiency co-treated with Blood Glucose deficiency] co-treated with [Oxygen co-treated with Blood Glucose]] co-treated with Ethanol] co-treated with zinc protoporphyrin] results in increased expression of HMOX1 mRNA (PMID 26747958)
- p-coumaric acid inhibits the reaction [Ethanol results in decreased expression of HMOX1 protein] (PMID 32151596)
- Silymarin inhibits the reaction [Ethanol results in decreased expression of HMOX1 mRNA] (PMID 34346143)
- tricarbonyldichlororuthenium (II) dimer affects the reaction [Ethanol results in decreased expression of HMOX1 protein] (PMID 26460608)
- tricarbonyldichlororuthenium (II) dimer promotes the reaction [Ethanol results in increased expression of HMOX1 mRNA] (PMID 26460608)
- [Fish Oils co-treated with Ethanol] results in increased expression of HMOX2 mRNA (PMID 17347304)
- [tricarbonyldichlororuthenium (II) dimer co-treated with Ethanol] results in decreased expression of HMOX2 protein (PMID 26460608)
- HOTAIR affects the reaction [Ethanol results in decreased expression of MIR122 mRNA] (PMID 37024064)
- HOTAIR affects the reaction [Ethanol results in increased expression of PPARG protein] (PMID 37024064)
- Ethanol affects the reaction [Dietary Fats affects the expression of HSD11B1 mRNA] (PMID 31811911)
- Ethanol affects the reaction [Dietary Fats affects the expression of HSD11B2 mRNA] (PMID 31811911)
- [Fish Oils co-treated with Ethanol] results in increased expression of HSD17B6 mRNA (PMID 17347304)
- crocin inhibits the reaction [Ethanol results in increased expression of HSPA1L mRNA] (PMID 25637687)
- Omeprazole inhibits the reaction [Ethanol results in increased expression of HSPA1L mRNA] (PMID 25637687)
- dioscin inhibits the reaction [Ethanol results in increased expression of HSPA5 protein] (PMID 24146112)
- [Fish Oils co-treated with Ethanol] results in increased expression of IDI1 mRNA (PMID 17347304)
- Ethanol promotes the reaction [Lipopolysaccharides results in increased expression of IFNB1 mRNA] (PMID 20861358)
- nymphayol inhibits the reaction [Ethanol results in increased expression of IFNG protein] (PMID 25289771)
- Tramadol promotes the reaction [Ethanol results in increased expression of IFNG protein] (PMID 33645892)
- [Dietary Fats co-treated with Ethanol] results in increased expression of IGF1 mRNA (PMID 24275070)
- [Dietary Fats co-treated with Ethanol] results in increased expression of IGF1 protein (PMID 24275070)
- Ethanol affects the reaction [Dietary Fats affects the expression of IGF1 mRNA] (PMID 31811911)
- Ethanol affects the reaction [Dietary Fats affects the expression of IGF1 protein] (PMID 31811911)
- Ethanol inhibits the reaction [IGF1 protein results in increased phosphorylation of PTEN protein] (PMID 12700235)
- [Dietary Fats co-treated with Ethanol] results in increased expression of IGF1R mRNA (PMID 24275070)
- Ethanol affects the reaction [Dietary Fats affects the expression of IGF1R mRNA] (PMID 31811911)
- Ethanol affects the reaction [Dietary Fats affects the expression of IGF1R protein] (PMID 31811911)
- Polysaccharides promotes the reaction [Ethanol results in increased activity of IGF1R protein] (PMID 19735724)
- Cyanamide inhibits the reaction [Ethanol results in increased expression of IGFBP1 mRNA] (PMID 12394292)
- beta-patchoulene analog inhibits the reaction [Ethanol results in decreased expression of IL10 protein] (PMID 29339218)
- dichlorido-zinc(II)-4-(2-(5-methoxybenzylideneamino)ethyl)piperazin-1-iumphenolate inhibits the reaction [Ethanol affects the expression of IL10 protein] (PMID 22178775)
- Ethanol inhibits the reaction [Lipopolysaccharides results in increased expression of IL10 mRNA] (PMID 17887948)
- Ethanol promotes the reaction [IL10 protein results in increased phosphorylation of JAK1 protein] (PMID 20052772)
- Ethanol promotes the reaction [IL10 protein results in increased phosphorylation of STAT3 protein] (PMID 20052772)
- Lansoprazole inhibits the reaction [Ethanol results in decreased expression of IL10 protein] (PMID 29339218)
- nymphayol inhibits the reaction [Ethanol results in decreased expression of IL10 protein] (PMID 25289771)
- Omeprazole inhibits the reaction [Ethanol results in decreased expression of IL10 protein] (PMID 38341112)
- patchouli alcohol inhibits the reaction [Ethanol results in decreased expression of IL10 protein] (PMID 25168850)
- Scopoletin inhibits the reaction [Ethanol results in decreased expression of IL10 protein] (PMID 26115886)
- Silymarin inhibits the reaction [Ethanol results in decreased expression of IL10 protein] (PMID 26115886)
- wuji wan formula inhibits the reaction [Ethanol results in decreased expression of IL10 protein] (PMID 38341112)
- Omeprazole inhibits the reaction [Ethanol results in increased expression of IL16 protein] (PMID 38341112)
- 1,3,7,9-tetramethyluric acid inhibits the reaction [[Dietary Fats co-treated with Ethanol co-treated with Carbon Tetrachloride] results in increased expression of IL1B protein] (PMID 35872049)
- acetovanillone inhibits the reaction [Ethanol results in increased expression of IL1B protein] (PMID 26522475)
- Artesunate inhibits the reaction [Ethanol results in increased expression of IL1B protein] (PMID 27474069)
- beta-patchoulene analog inhibits the reaction [Ethanol results in increased expression of IL1B protein] (PMID 29339218)
- chebulagic acid inhibits the reaction [Ethanol results in increased expression of IL1B protein] (PMID 28963034)
- Curcumin inhibits the reaction [Ethanol results in increased expression of IL1B mRNA] (PMID 17887948)
- [Dietary Fats co-treated with Ethanol co-treated with Carbon Tetrachloride] results in increased expression of IL1B protein (PMID 35872049)
- [Dietary Fats co-treated with Ethanol] results in increased expression of IL1B protein (PMID 30372842)
- Ethanol promotes the reaction [[manganese chloride results in increased abundance of Manganese] which results in increased expression of IL1B protein] (PMID 33314588)
- Famotidine inhibits the reaction [Ethanol results in increased expression of IL1B protein] (PMID 27474069)
- Lansoprazole inhibits the reaction [Ethanol results in increased expression of IL1B protein] (PMID 29339218)
- lipostabil inhibits the reaction [Ethanol results in increased expression of IL1B mRNA] (PMID 17887948)
- Melatonin inhibits the reaction [[Dietary Fats co-treated with Ethanol] results in increased expression of IL1B protein] (PMID 30372842)
- Melatonin inhibits the reaction [Ethanol results in increased expression of IL1B protein] (PMID 30372842)
- nymphayol inhibits the reaction [Ethanol results in increased expression of IL1B protein] (PMID 25289771)
- Resveratrol inhibits the reaction [Ethanol results in increased expression of IL1B] (PMID 23422878)
- tricarbonyldichlororuthenium (II) dimer inhibits the reaction [Ethanol results in increased expression of IL1B mRNA] (PMID 26460608)
- [Fish Oils co-treated with Ethanol] results in increased expression of IL33 mRNA (PMID 17347304)
- Ethanol inhibits the reaction [Fomepizole results in decreased expression of IL4 mRNA] (PMID 20116195)
- Fomepizole inhibits the reaction [Ethanol results in decreased expression of IL4 mRNA] (PMID 20116195)
- Arbutin inhibits the reaction [Ethanol results in increased expression of IL6 protein] (PMID 34346143)
- Artesunate inhibits the reaction [Ethanol results in increased expression of IL6 protein] (PMID 27474069)
- Cannabinoids inhibits the reaction [Ethanol results in increased expression of IL6 protein] (PMID 36453646)
- caraway oil inhibits the reaction [Ethanol results in increased expression of IL6] (PMID 25859307)
- Colchicine inhibits the reaction [Ethanol results in increased expression of IL6 protein] (PMID 22446813)
- crocin inhibits the reaction [Ethanol results in decreased expression of IL6 protein] (PMID 25637687)
- cyclohexyl carbamic acid 3'-carbamoylbiphenyl-3-yl ester inhibits the reaction [Ethanol results in increased expression of IL6 mRNA] (PMID 30098312)
- diallyl disulfide inhibits the reaction [Ethanol results in increased expression of IL6 protein] (PMID 24972622)
- dichlorido-zinc(II)-4-(2-(5-methoxybenzylideneamino)ethyl)piperazin-1-iumphenolate inhibits the reaction [Ethanol affects the expression of IL6 protein] (PMID 22178775)
- dioscin inhibits the reaction [Ethanol results in increased expression of IL6 mRNA] (PMID 24146112)
- Drugs, Chinese Herbal inhibits the reaction [Ethanol results in increased expression of IL6 protein] (PMID 22446813)
- Famotidine inhibits the reaction [Ethanol results in increased expression of IL6 protein] (PMID 27474069)
- Famotidine inhibits the reaction [Ethanol results in increased secretion of IL6 protein] (PMID 17603938)
- gamma-Aminobutyric Acid inhibits the reaction [Ethanol results in increased expression of IL6 protein] (PMID 28456544)
- Genistein inhibits the reaction [Ethanol results in increased expression of IL6 protein] (PMID 23274713)
- homoorientin inhibits the reaction [Ethanol results in increased expression of IL6 protein] (PMID 22446813)
- myricetin inhibits the reaction [Ethanol results in increased expression of IL6 protein] (PMID 35156864)
- nymphayol inhibits the reaction [Ethanol results in increased expression of IL6 protein] (PMID 25289771)
- Omeprazole inhibits the reaction [Ethanol results in decreased expression of IL6 protein] (PMID 25637687)
- patchouli alcohol inhibits the reaction [Ethanol results in increased expression of IL6 protein] (PMID 25168850)
- Plant Extracts inhibits the reaction [Ethanol results in increased expression of IL6 protein] (PMID 22525864)
- platycodin D inhibits the reaction [Ethanol results in increased expression of IL6 protein] (PMID 28852734)
- PTHLH protein inhibits the reaction [Ethanol results in increased expression of IL6 mRNA] (PMID 22280800)
- salvianolic acid B inhibits the reaction [Ethanol results in increased expression of IL6 protein] (PMID 24769256, 27989594)
- Scopoletin inhibits the reaction [Ethanol results in increased expression of IL6 mRNA] (PMID 26115886)
- Scopoletin inhibits the reaction [Ethanol results in increased expression of IL6 protein] (PMID 26115886)
- Silymarin inhibits the reaction [Ethanol results in increased expression of IL6 mRNA] (PMID 26115886)
- Silymarin inhibits the reaction [Ethanol results in increased expression of IL6 protein] (PMID 26115886, 34346143)
- thymoquinone inhibits the reaction [Ethanol results in increased expression of IL6 protein] (PMID 29085585)
- wuji wan formula inhibits the reaction [Ethanol results in increased expression of IL6 protein] (PMID 38341112)
- [Zinc binds to Curcumin] inhibits the reaction [Ethanol results in increased expression of IL6 mRNA] (PMID 22465177)
- Ethanol inhibits the reaction [INS1 protein affects the localization of RHOQ protein] (PMID 16105861)
- Ethanol inhibits the reaction [INS1 protein results in increased phosphorylation of PTEN protein] (PMID 12700235)
- [Ethanol results in decreased susceptibility to INS1 protein] which results in decreased expression of and results in decreased activity of IRS1 protein (PMID 12700235)
- [Ethanol results in decreased susceptibility to INS1 protein] which results in decreased expression of and results in decreased activity of PIK3R3 protein (PMID 12700235)
- [Ethanol results in decreased susceptibility to INS1 protein] which results in increased activity of PTEN protein (PMID 12700235)
- gamma-Aminobutyric Acid inhibits the reaction [Ethanol results in decreased secretion of INS1 protein] (PMID 25456265)
- [Fish Oils co-treated with Ethanol] results in increased expression of INSIG1 mRNA (PMID 17347304)
- [Fish Oils co-treated with Ethanol] results in increased expression of IRF7 mRNA (PMID 17347304)
- [Dietary Fats co-treated with Ethanol] results in increased expression of IRS2 mRNA (PMID 24275070)
- Ethanol results in increased expression of [ITGA2 protein binds to LYN protein binds to TRPV4 protein] (PMID 18234883)
- ITGA2 protein results in increased susceptibility to Ethanol (PMID 18234883)
- Ethanol results in increased expression of and results in increased activity of JUN protein (PMID 21999510)
- N-methyl-N-(6-methoxy-1-phenyl-1,2,3,4-tetrahydronaphthalen-2-ylmethyl)aminomethylcarboxylic acid inhibits the reaction [Ethanol results in decreased expression of JUN mRNA] (PMID 20655511)
- [Dronabinol co-treated with Ethanol] results in increased expression of KCNA1 mRNA (PMID 17618662)
- [Fish Oils co-treated with Ethanol] results in increased expression of KCNA3 mRNA (PMID 17347304)
- Ethanol promotes the reaction [[KCNJ3 protein binds to KCNJ6 protein] which results in increased transport of Potassium] (PMID 18977371)
- Ethosuximide inhibits the reaction [Ethanol promotes the reaction [[KCNJ3 protein binds to KCNJ6 protein] which results in increased transport of Potassium]] (PMID 18977371)
- [Fish Oils co-treated with Ethanol] results in increased expression of KIFC3 mRNA (PMID 17347304)
- [Dronabinol co-treated with Ethanol] results in increased expression of KLF9 mRNA (PMID 17618662)
- dioscin inhibits the reaction [Ethanol results in increased expression of KRT18 protein] (PMID 24146112)
- [Fish Oils co-treated with Ethanol] results in increased expression of L3HYPDH mRNA (PMID 17347304)
- [Fish Oils co-treated with Ethanol] results in increased expression of LACTB2 mRNA (PMID 17347304)
- Ethanol promotes the reaction [Mirtazapine results in decreased expression of LAMP1 protein] (PMID 35066094)
- zingerone inhibits the reaction [Ethanol results in decreased activity of LCAT protein] (PMID 28442378)
- [Aflatoxin B1 co-treated with Ethanol] results in increased expression of LDHA mRNA (PMID 35608386)
- Sildenafil Citrate inhibits the reaction [[Aflatoxin B1 co-treated with Ethanol] results in increased expression of LDHA mRNA] (PMID 35608386)
- Tadalafil inhibits the reaction [[Aflatoxin B1 co-treated with Ethanol] results in increased expression of LDHA mRNA] (PMID 35608386)
- [Carbon Tetrachloride co-treated with Ethanol] results in increased expression of LEP protein (PMID 18227024)
- Drugs, Chinese Herbal inhibits the reaction [[Carbon Tetrachloride co-treated with Ethanol] results in increased expression of LEP protein] (PMID 18227024)
- Drugs, Chinese Herbal inhibits the reaction [[Carbon Tetrachloride co-treated with Ethanol] results in increased expression of LEPR protein] (PMID 18227024)
- LEPR gene mutant form inhibits the reaction [Ethanol results in increased expression of MT1A mRNA] (PMID 15475485)
- LEPR gene mutant form inhibits the reaction [Ethanol results in increased expression of MT1A protein] (PMID 15475485)
- LEPR gene mutant form inhibits the reaction [Ethanol results in increased expression of MT2A mRNA] (PMID 15475485)
- LEPR gene mutant form promotes the reaction [Ethanol results in increased expression of TNF mRNA] (PMID 15475485)
- LEPR gene mutant form results in increased susceptibility to Ethanol (PMID 15475485)
- [LEPR gene mutant form results in increased susceptibility to Ethanol] which results in decreased abundance of Zinc (PMID 15475485)
- [Fish Oils co-treated with Ethanol] results in increased expression of LIPA mRNA (PMID 17347304)
- Scopoletin inhibits the reaction [Ethanol results in increased phosphorylation of LIPE protein] (PMID 26115886)
- Silymarin inhibits the reaction [Ethanol results in increased phosphorylation of LIPE protein] (PMID 26115886)
- [Fish Oils co-treated with Ethanol] results in increased expression of LOXL1 mRNA (PMID 17347304)
- zingerone inhibits the reaction [Ethanol results in decreased activity of LPL protein] (PMID 28442378)
- platycodin D inhibits the reaction [Ethanol results in increased expression of LY96 mRNA] (PMID 28852734)
- [Dronabinol co-treated with Ethanol] results in increased expression of MAL mRNA (PMID 17618662)
- [Dronabinol co-treated with Ethanol] results in increased expression of MAP1B mRNA (PMID 17618662)
- N-methyl-N-(6-methoxy-1-phenyl-1,2,3,4-tetrahydronaphthalen-2-ylmethyl)aminomethylcarboxylic acid inhibits the reaction [Ethanol results in decreased expression of MAP2K1 mRNA] (PMID 20655511)
- 3-(3,4-dimethoxyphenyl)propenoic acid inhibits the reaction [Ethanol results in increased phosphorylation of MAPK1 protein] (PMID 29940154)
- Acetylcysteine inhibits the reaction [Ethanol results in increased phosphorylation of and results in increased activity of MAPK1 protein] (PMID 12065697)
- dioscin inhibits the reaction [Ethanol results in increased phosphorylation of MAPK1 protein] (PMID 24146112)
- Ethanol results in increased phosphorylation of and results in increased activity of MAPK1 protein (PMID 12065697)
- wuji wan formula inhibits the reaction [Ethanol results in increased expression of MAPK1 mRNA] (PMID 38341112)
- wuji wan formula inhibits the reaction [Ethanol results in increased phosphorylation of MAPK1 protein] (PMID 38341112)
- 3-(3,4-dimethoxyphenyl)propenoic acid inhibits the reaction [Ethanol results in increased phosphorylation of MAPK3 protein] (PMID 29940154)
- Acetylcysteine inhibits the reaction [Ethanol results in increased phosphorylation of and results in increased activity of MAPK3 protein] (PMID 12065697)
- dioscin inhibits the reaction [Ethanol results in increased phosphorylation of MAPK3 protein] (PMID 24146112)
- Ethanol results in increased phosphorylation of and results in increased activity of MAPK3 protein (PMID 12065697)
- wuji wan formula inhibits the reaction [Ethanol results in increased phosphorylation of MAPK3 protein] (PMID 38341112)
- Polysaccharides inhibits the reaction [Ethanol results in increased phosphorylation of MAPK8 protein] (PMID 19735724)
- [Fish Oils co-treated with Ethanol] results in increased expression of ME1 mRNA (PMID 17347304)
- Ethanol promotes the reaction [MECP2 protein binds to POMC promoter] (PMID 25409090)
- Ethanol promotes the reaction [[MECP2 protein binds to POMC promoter] which results in decreased expression of POMC mRNA] (PMID 25409090)
- MECP2 affects the reaction [Ethanol results in decreased expression of POMC mRNA] (PMID 25409090)
- MECP2 affects the reaction [Lipopolysaccharides promotes the reaction [Ethanol results in increased secretion of Corticosterone]] (PMID 25409090)
- MECP2 affects the reaction [Lipopolysaccharides promotes the reaction [Ethanol results in increased secretion of POMC protein alternative form]] (PMID 25409090)
- MECP2 results in decreased susceptibility to Ethanol (PMID 25409090)
- [Fish Oils co-treated with Ethanol] results in increased expression of MFSD10 mRNA (PMID 17347304)
